Organism: Mus musculus
Source: miRTarBase
Content: experimentally tested microRNA to target interactions; genes are those of the organism named

Weak evidence from HITS-CLIP聽, PMID 24038734 (1):
- Ptp4a2 (protein tyrosine phosphatase 4a2)

microRNA: hsa-miR-4640-3p
